Organism: Saccharomyces cerevisiae (strain ATCC 204508 / S288c) (Baker's yeast)

Sub-pathway: L-alanine and anthranilate from L-kynurenine
Step 1 of 1: Kynureninase, gene BNA5 (YLR231C), UniProt Q05979, EC 3.7.1.3
  L-kynurenine + H2O = anthranilate + L-alanine + H(+) [RHEA:16813]
  3-hydroxy-L-kynurenine + H2O = 3-hydroxyanthranilate + L-alanine + H(+) [RHEA:25143]
  Cofactors: pyridoxal 5'-phosphate
  Location: Cytoplasm. Nucleus
  Evidence for the pathway: experimental (PMID:12062417)

Sub-pathway: kynurenate from L-kynurenine
Step 1 of 2: Aromatic amino acid aminotransferase 2, gene ARO9 (YHR137W), UniProt P38840, EC 2.6.1.57, 2.6.1.7
  an aromatic L-alpha-amino acid + 2-oxoglutarate = an aromatic oxo-acid + L-glutamate [RHEA:17533] PMID:6763508, PMID:9491082
  an aromatic L-alpha-amino acid + 4-methylsulfanyl-2-oxobutanoate = an aromatic oxo-acid + L-methionine [RHEA:47800] PMID:6763508, PMID:9491082
  L-kynurenine + 2-oxoglutarate = kynurenate + L-glutamate + H2O [RHEA:65560] PMID:9491083
  Cofactors: pyridoxal 5'-phosphate
  Location: Cytoplasm
  Function: General aromatic amino acid transaminase involved in several otherwise unrelated metabolic pathways. Mainly involved in tryptophan degradation. Active with phenylalanine, tyrosine and tryptophan as amino donors and with phenylpyruvate, hydroxyphenylpyruvate and pyruvate as amino acceptors. Does not accept glutamate or 2-oxoglutarate as substrates. Also active with methionine, leucine, glutamine and kynurenine. Catalyzes the formation of methionine from 2-keto-4-methylthiobutyrate (KMTB) in the methionine salvage pathway primarily using aromatic amino acids (tyrosine, phenylalanine and tryptophan) as the amino donors. Catalyzes the irreversible transamination of the L-tryptophan metabolite L-kynurenine to form kynurenic acid (KA) with pyruvate as amino acceptor.
Step 1 of 2: Probable kynurenine--oxoglutarate transaminase BNA3, gene BNA3 (YJL060W), UniProt P47039, EC 2.6.1.7
  L-kynurenine + 2-oxoglutarate = kynurenate + L-glutamate + H2O [RHEA:65560]
  Cofactors: pyridoxal 5'-phosphate
  Location: Cytoplasm. Mitochondrion
  Function: Catalyzes the irreversible transamination of the L-tryptophan metabolite L-kynurenine to form kynurenic acid (KA).

Pathway: L-kynurenine degradation (amino-acid degradation) in Saccharomyces cerevisiae (strain ATCC 204508 / S288c) (Baker's yeast).
